Ccni (MGI:MGI:1341077)
GO-CAM causal activity model. Organism: Mus musculus.

Annotated activities:
- Ccni has cyclin-dependent protein serine/threonine kinase regulator activity [sequence similarity: PMID 11054536]
- Ccni acts causally upstream of or within regulation of cell cycle [author statement supported by traceable reference: PMID 11054536]